Subunit: POFUT1
Organism: Homo sapiens

Complexes listed under this subunit:
POFUT1 x2 [PDB; PDB:5ux6, PDB:5uxh]